Reaction: UDP-N-acetyl-alpha-D-mannosamine + N-Acetyl-alpha-D-glucosaminyl-diphospho-ditrans,octacis-undecaprenol = UDP + N-Acetyl-beta-D-mannosaminyl-(1->4)-N-acetyl-alpha-D-glucosaminyl-diphospho-ditrans,octacis-undecaprenol
Not balanced or not checked.
Compounds:
- UDP-N-acetyl-alpha-D-mannosamine (MNXM1101258; chebi:68623), C17H25N3O17P2, charge -2, SMILES CC(=O)N[C@@H]1[C@@H](OP(=O)([O-])OP(=O)([O-])OC[C@H]2O[C@@H](N3C=CC(=O)NC3=O)[C@H](O)[C@@H]2O)O[C@H](CO)[C@@H](O)[C@@H]1O
- N-Acetyl-alpha-D-glucosaminyl-diphospho-ditrans,octacis-undecaprenol (MNXM1566015; keggG:G13164)
- UDP (MNXM1102130; keggG:G10619)
- N-Acetyl-beta-D-mannosaminyl-(1->4)-N-acetyl-alpha-D-glucosaminyl-diphospho-ditrans,octacis-undecaprenol (MNXM1368943; keggG:G00177)

The same reaction in each source database:
- KEGG: UDP-N-acetyl-D-mannosamine + N-Acetyl-alpha-D-glucosaminyl-diphospho-ditrans,octacis-undecaprenol <=> N-Acetyl-beta-D-mannosaminyl-(1->4)-N-acetyl-alpha-D-glucosaminyl-diphospho-ditrans,octacis-undecaprenol + UDP

Names: N-acetylglucosaminyldiphosphoundecaprenol N-acetyl-beta-D-mannosaminyltransferase
EC numbers: 2.4.1.187 (N-acetylglucosaminyldiphosphoundecaprenol N-acetyl-beta-D-mannosaminyltransferase)
Source identifiers: KEGG R06129
MetaNetX MNXR151998
